# Articular chondrocytes
Organism: Homo sapiens
Source: UniProt tissue, tissue

Members (6):
CHI3L1, CILP2, CRTAP, IL1RL2, LAMA5, TRIP11